Automatic matches of the figure's words to Homo sapiens gene names (unchecked): OTX2, BMP7, BMP4, SIX3, FOXE3, PROX1

Caption: The solid arrows represent pathway relationships that have been defined genetically by molecular epistasis analysis or that have been implied through pathway up- or down-regulation. For example, Prox1 expression is lost in mice with a placodal loss of Pax6 and so Prox1 is placed downstream. The dashed arrows represent direct physical interactions that have been defined by biochemical experiments. There are elements of speculation in this model. For example, Bmp4 expression is lost in the optic vesicle of Frs2α2F/2F mutant, but it is unclear whether this regulation occurs within the optic vesicle (the model shown) or is a consequence of Frs2α-dependent signaling to the presumptive retina from the presumptive lens. See the text for further explanation of these interactions. The word “ligands?” placed between the boxes representing the presumptive lens and presumptive retina is designed to indicate that so far, no conventional FGF ligands are known to be critical for this inductive interaction. On the left side of the figure, the approximate embryonic (E) stages at which these events occur are indicated.
Paper: Which FGF ligands are involved in lens induction?. April N. Smith, et al. Dev Biol. ;337(2):195-198. PMC3118418, Figure 1
Pathway figure: Which FGF ligands are involved in lens induction?
